Heme Biosynthetic Gene Expression Analysis With dPCR in Erythropoietic Protoporphyria Patients
Heme Biosynthetic Gene Expression Analysis With dPCR in Erythropoietic Protoporphyria Patients. Francesca Granata, et al. Front Physiol. 2022;13:886194. PMC9340544, F5

The results of the biosynthesis pathway mRNA study: the gene that encodes for the enzyme in given in purple and the heme precursors are given in greens. The orange arrows show the gene expression trend of EPP patients as compared to healthy controls, an arrow pointing down indicates a lower expression and up a high expression. The red dotted arrow indicates a possible link between the mRNA expression of the ALAS and FECH genes.

Automatic matches of the figure's words to Homo sapiens gene names (unchecked): ALAS1, ALAS2, FECH, PPOX, ALAD, CPOX, UROS, UROD, HMBS
Automatic matches of the figure's words to Mus musculus gene names (unchecked): Alas1, Alas2, Fech, Ppox, Alad, Cpox, Uros, Urod, Hmbs
